ModelSEED biochemistry: compounds

Charged-HIS-tRNAs (cpd26696): formula C34H41N14O22P3R, charge -3; SMILES *OP(=O)([O-])OC[C@H]1O[C@@H](n2ccc(N)nc2=O)[C@H](O)[C@@H]1OP(=O)([O-])OC[C@H]1O[C@@H](n2ccc(N)nc2=O)[C@H](O)[C@@H]1OP(=O)([O-])OC[C@H]1O[C@@H](n2cnc3c(N)ncnc32)[C@H](O)[C@@H]1OC(=O)[C@@H](N)Cc1c[nH]cn1; synonyms an L-histidyl-[tRNAHis]; MetaCyc Charged-HIS-tRNAs; reaction: ATP + L-Histidine + HIS-tRNAs <=> PPi + AMP + 2 H+ + Charged-HIS-tRNAs (rxn19894)
Charged-ILE-tRNAs (cpd26697): formula C34H46N12O22P3R, charge -2; SMILES *OP(=O)([O-])OC[C@H]1O[C@@H](n2ccc(N)nc2=O)[C@H](O)[C@@H]1OP(=O)([O-])OC[C@H]1O[C@@H](n2ccc(N)nc2=O)[C@H](O)[C@@H]1OP(=O)([O-])OC[C@H]1O[C@@H](n2cnc3c(N)ncnc32)[C@H](OC(=O)[C@@H]([NH3+])[C@@H](C)CC)[C@@H]1O; synonyms an L-isoleucyl-[tRNAIle]; MetaCyc Charged-ILE-tRNAs; reaction: ATP + L-Isoleucine + ILE-tRNAs <=> PPi + AMP + H+ + Charged-ILE-tRNAs (rxn19948)
Charged-PRO-tRNAs (cpd26702): formula C33H41RN12O22P3-3, charge -3; SMILES *OP(=O)([O-])OC[C@H]1O[C@@H](n2ccc(N)nc2=O)[C@H](O)[C@@H]1OP(=O)([O-])OC[C@H]1O[C@@H](n2ccc(N)nc2=O)[C@H](O)[C@@H]1OP(=O)([O-])OC[C@H]1O[C@@H](n2cnc3c(N)ncnc32)[C@H](O)[C@@H]1OC(=O)[C@@H]1CCCN1; synonyms an L-prolyl-[tRNAPro]; MetaCyc Charged-PRO-tRNAs; reaction: ATP + L-Proline + PRO-tRNAs <=> PPi + AMP + 2 H+ + Charged-PRO-tRNAs (rxn20616)
Charged-PYL-tRNAs (cpd26703): formula C40H54N14O23P3R, charge -2; SMILES *OP(=O)([O-])OC[C@H]1O[C@@H](n2ccc(N)nc2=O)[C@H](O)[C@@H]1OP(=O)([O-])OC[C@H]1O[C@@H](n2ccc(N)nc2=O)[C@H](O)[C@@H]1OP(=O)([O-])OC[C@H]1O[C@@H](n2cnc3c(N)ncnc32)[C@H](O)[C@@H]1OC(=O)[C@@H]([NH3+])CCCCNC(=O)[C@@H]1N=CC[C@H]1C; synonyms an L-pyrrolysyl-[tRNAPyl]; MetaCyc Charged-PYL-tRNAs; reaction: ATP + Pyrrolysine + PYL-tRNA <=> PPi + AMP + H+ + Charged-PYL-tRNAs (rxn18997)
Charged-THR-tRNAs (cpd26706): formula C32H41N12O23P3R, charge -3; SMILES *OP(=O)([O-])OC[C@H]1O[C@@H](n2ccc(N)nc2=O)[C@H](O)[C@@H]1OP(=O)([O-])OC[C@H]1O[C@@H](n2ccc(N)nc2=O)[C@H](O)[C@@H]1OP(=O)([O-])OC[C@H]1O[C@@H](n2cnc3c(N)ncnc32)[C@H](O)[C@@H]1OC(=O)[C@@H](N)[C@@H](C)O; synonyms an L-threonyl-[tRNAThr]; MetaCyc Charged-THR-tRNAs; reaction: ATP + L-Threonine + THR-tRNAs <=> PPi + AMP + 2 H+ + Charged-THR-tRNAs (rxn27324)
Charged-TRP-tRNAs (cpd26707): formula C39H44N13O22P3R, charge -3; SMILES *OP(=O)([O-])OC[C@H]1O[C@@H](n2ccc(N)nc2=O)[C@H](O)[C@@H]1OP(=O)([O-])OC[C@H]1O[C@@H](n2ccc(N)nc2=O)[C@H](O)[C@@H]1OP(=O)([O-])OC[C@H]1O[C@@H](n2cnc3c(N)ncnc32)[C@H](OC(=O)[C@@H](N)Cc2c[nH]c3ccccc23)[C@@H]1O; synonyms an L-tryptophanyl-[tRNATrp]; MetaCyc Charged-TRP-tRNAs; reaction: ATP + L-Tryptophan + TRP-tRNAs <=> PPi + AMP + 2 H+ + Charged-TRP-tRNAs (rxn27394)
Charged-VAL-tRNAs (cpd26709): formula C33H44N12O22P3R, charge -2; SMILES *OP(=O)([O-])OC[C@H]1O[C@@H](n2ccc(N)nc2=O)[C@H](O)[C@@H]1OP(=O)([O-])OC[C@H]1O[C@@H](n2ccc(N)nc2=O)[C@H](O)[C@@H]1OP(=O)([O-])OC[C@H]1O[C@@H](n2cnc3c(N)ncnc32)[C@H](OC(=O)[C@@H]([NH3+])C(C)C)[C@@H]1O; synonyms an L-valyl-[tRNAVal]; MetaCyc Charged-VAL-tRNAs; reaction: ATP + L-Valine + VAL-tRNAs <=> PPi + AMP + H+ + Charged-VAL-tRNAs (rxn27438)
Cholesterol-esters (cpd26715): formula C28H45O2R, charge 0; SMILES *C(=O)O[C@H]1CC[C@@]2(C)C(=CC[C@H]3[C@@H]4CC[C@H]([C@H](C)CCCC(C)C)[C@@]4(C)CC[C@@H]32)C1; synonyms a cholesteryl ester; MetaCyc Cholesterol-esters; reaction: Cholesterol + ACYL-COA <=> CoA + Cholesterol-esters (rxn27222)
Chondroitin-Sulfate-C (cpd26720): formula C14H19NO15R2S, charge -2; SMILES *O[C@@H]1O[C@H](COS(=O)(=O)[O-])[C@H](O)[C@H](O[C@@H]2O[C@H](C(=O)[O-])[C@@H](O*)[C@H](O)[C@H]2O)[C@H]1NC(C)=O; synonyms chondroitin 6-sulfate; chondroitin sulfate C; MetaCyc Chondroitin-Sulfate-C; reaction: Chondroitin-Sulfate-C <=> 4-Deoxy-beta-D-gluc-4-enuronosyl-(1,3)-N-acetyl-D-galactosamine 6-sulfate (rxn21962)
Chondroitin-sulfate-disaccharides (cpd26722): formula C14H20NO18S2, charge -3, mass 557.0; SMILES CC(=O)N[C@@H]1[C@@H](O[C@@H]2O[C@H](C(=O)[O-])[C@@H](O)[C@H](O)[C@H]2OS(=O)(=O)[O-])[C@@H](OS(=O)(=O)[O-])[C@@H](CO)O[C@H]1O; InChIKey KYXFEXHDCVKJRO-WUDOWALASA-K; synonyms GlcA-GalNAC-4S; chondroitin sulfate disaccharide; MetaCyc Chondroitin-sulfate-disaccharides; reaction: H2O + Chondroitin-sulfates <=> Chondroitin-sulfate-disaccharides (rxn21996)
Citramalate-lyases (cpd26731): synonyms citramalate lyase, acetyl form; citramalate lyase, active; MetaCyc Citramalate-lyases; reaction: ATP + Acetate + Inactive-citramalate-lyases <=> PPi + AMP + Citramalate-lyases (rxn22161)
Cleaved-Synthetic-Tetradeca-Renins (cpd26740): MetaCyc Cleaved-Synthetic-Tetradeca-Renins; reaction: H2O + Synthetic-Tetradecapeptide-Renins <=> Angiotensin I + Cleaved-Synthetic-Tetradeca-Renins (rxn18099)
Coniferyl-Esters (cpd26751): formula C11H11O4R, charge 0; SMILES *C(=O)OC/C=C/c1ccc(O)c(OC)c1; MetaCyc Coniferyl-Esters; reaction: NADP + Eugenol + Carboxylates <=> NADPH + H+ + Coniferyl-Esters (rxn23259)
Core-Protein-L-Serine (cpd26753): formula C3H6NO2R2, charge 1; SMILES *[NH2+][C@@H](CO)C(*)=O; MetaCyc Core-Protein-L-Serine; reaction: UDP-xylose + Core-Protein-L-Serine <=> UDP + H+ + Core-Protein-L-Ser-Xyl (rxn17619)
Cutin-Monomers (cpd26756): synonyms a cutin monomer; cutin monomer; MetaCyc Cutin-Monomers; reaction: H2O + Cutins <=> Cutin-Monomers (rxn17780)
Cutins (cpd26757): synonyms a cutin; cutin; MetaCyc Cutins; reaction: H2O + Cutins <=> Cutin-Monomers (rxn17780)
Cyanidin-3-O-rutinosides (cpd26758): formula C27H30O15, charge 0; SMILES C[C@@H]1O[C@@H](OC[C@H]2O[C@@H](Oc3cc4c([O-])cc(O)cc4[o+]c3-c3ccc(O)c(O)c3)[C@H](O)[C@@H](O)[C@@H]2O)[C@H](O)[C@H](O)[C@H]1O; InChIKey USNPULRDBDVJAO-FXCAAIILSA-N; MetaCyc Cyanidin-3-O-rutinosides; reaction: Cyanidin-3-O-rutinosides + UDP-GLUCOSE => UDP + H+ + Cyanidin-rutinoside-glucosides (rxn17501)
Cyanidin-rutinoside-glucosides (cpd26759): formula C33H40O20, charge 0; SMILES C[C@@H]1O[C@@H](OC[C@H]2O[C@@H](Oc3cc4c(O[C@@H]5O[C@H](CO)[C@@H](O)[C@H](O)[C@H]5O)cc([O-])cc4[o+]c3-c3ccc(O)c(O)c3)[C@H](O)[C@@H](O)[C@@H]2O)[C@H](O)[C@H](O)[C@H]1O; InChIKey DFJZNAHUOVEDQB-HWKLKBEVSA-N; MetaCyc Cyanidin-rutinoside-glucosides; reaction: Cyanidin-3-O-rutinosides + UDP-GLUCOSE => UDP + H+ + Cyanidin-rutinoside-glucosides (rxn17501)
Cyclic-3-5-Ribonucleoside-Monophosphates (cpd26763): formula C5H7O6PR, charge -1; SMILES *[C@@H]1O[C@@H]2COP(=O)([O-])O[C@H]2[C@H]1O; MetaCyc Cyclic-3-5-Ribonucleoside-Monophosphates; reaction: H2O + Cyclic-3-5-Ribonucleoside-Monophosphates <=> H+ + Nucleoside-Monophosphates (rxn17864)
Cyclo-Hexa-Peptides (cpd26767): synonyms a cyclo-hexapeptide; MetaCyc Cyclo-Hexa-Peptides; reaction: H2O + Aculeacin A <=> Palmitate + Cyclo-Hexa-Peptides (rxn18166)
Cycloisomaltooligosaccharides (cpd26769): synonyms a cycloisomaltooligosaccharide; MetaCyc Cycloisomaltooligosaccharides; reaction: 1-6-alpha-D-glucan <=> Cycloisomaltooligosaccharides (rxn21405)
Cytidine-32-tRNAs (cpd26770): formula C9H11N3O11P2R2, charge -2; SMILES *OP(=O)([O-])OC[C@H]1O[C@@H](n2ccc(N)nc2=O)[C@H](O)[C@@H]1OP(=O)([O-])O*; synonyms a cytidine 32 in tRNA; MetaCyc Cytidine-32-tRNAs; reaction: S-Adenosyl-L-methionine + Cytidine-32-tRNAs <=> S-Adenosyl-homocysteine + H+ + 2-O-Methylcytidine-32-tRNAs (rxn22201)
Cytidine-34-tRNAs (cpd26771): formula C9H11N3O11P2R2, charge -2; SMILES *OP(=O)([O-])OC[C@H]1O[C@@H](n2ccc(N)nc2=O)[C@H](O)[C@@H]1OP(=O)([O-])O*; synonyms a cytidine34 in tRNA; MetaCyc Cytidine-34-tRNAs; reaction: S-Adenosyl-L-methionine + Cytidine-34-tRNAs <=> S-Adenosyl-homocysteine + H+ + 2-O-Methylcytidine-34-tRNAs (rxn22199)
Cytidine-56-tRNAs (cpd26772): formula C9H11N3O11P2R2, charge -2; SMILES *OP(=O)([O-])OC[C@H]1O[C@@H](n2ccc(N)nc2=O)[C@H](O)[C@@H]1OP(=O)([O-])O*; synonyms a cytidine 56 in tRNA; MetaCyc Cytidine-56-tRNAs; reaction: S-Adenosyl-L-methionine + Cytidine-56-tRNAs <=> S-Adenosyl-homocysteine + H+ + 2-O-methylcytidine-56-tRNAs (rxn22204)
Cytidine4-tRNAGly-GCC (cpd26773): formula C9H11N3O11P2R2, charge -2; SMILES *OP(=O)([O-])OC[C@H]1O[C@@H](n2ccc(N)nc2=O)[C@H](O)[C@@H]1OP(=O)([O-])O*; synonyms a cytidine4 in tRNAGly; MetaCyc Cytidine4-tRNAGly-GCC; reaction: S-Adenosyl-L-methionine + Cytidine4-tRNAGly-GCC <=> S-Adenosyl-homocysteine + H+ + 2-O-MeCytidine4-tRNAGLY-GCC (rxn22938)
Cytochrome-c-L-lysine (cpd26774): formula C6H14N2OR2, charge 2; SMILES *[NH2+][C@@H](CCCC[NH3+])C(*)=O; synonyms a [cytochrome c]-L-lysine; MetaCyc Cytochrome-c-L-lysine; reaction: S-Adenosyl-L-methionine + Cytochrome-c-L-lysine <=> S-Adenosyl-homocysteine + H+ + Cytochrome-c-N6-methyl-lysine (rxn17422)
Cytochrome-c-N6-methyl-lysine (cpd26777): formula C7H16N2OR2, charge 2; SMILES *[NH2+][C@@H](CCCC[NH2+]C)C(*)=O; synonyms a [cytochrome c]-N6-methyl-L-lysine; MetaCyc Cytochrome-c-N6-methyl-lysine; reaction: S-Adenosyl-L-methionine + Cytochrome-c-L-lysine <=> S-Adenosyl-homocysteine + H+ + Cytochrome-c-N6-methyl-lysine (rxn17422)
Cytochrome-c-S-methyl-methionine (cpd26778): formula C6H13NOR2S, charge 2; SMILES *[NH2+][C@@H](CC[S+](C)C)C(*)=O; synonyms S-methyl-L-methionine residue; a [cytochrome c]-S-methyl-methionine; MetaCyc Cytochrome-c-S-methyl-methionine; ChEBI 142742; reaction: S-Adenosyl-L-methionine + Cytochrome-c-L-methionine <=> S-Adenosyl-homocysteine + Cytochrome-c-S-methyl-methionine (rxn17406)
Cytochromes-B561-Ox (cpd26782): formula C34H30FeN4O4R, charge -1; SMILES [*][Fe-]123[n]4c5c(C)c(C=C)c4C=C4C(C)=C(C=C)C(=[N+]41)C=c1c(C)c(CCC(=O)[O-])c([n]12)=CC1=[N+]3C(=C5)C(C)=C1CCC(=O)[O-]; MetaCyc Cytochromes-B561-Ox; reaction: H2O + CO + 2 Cytochromes-B561-Ox <=> CO2 + 3 H+ + 2 Cytochromes-B561-Red (rxn17204)
Cytochromes-B561-Red (cpd26783): formula C34H30FeN4O4R, charge -2; SMILES [*][Fe-2]123[n]4c5c(C)c(C=C)c4C=C4C(C)=C(C=C)C(=[N+]41)C=c1c(C)c(CCC(=O)[O-])c([n]12)=CC1=[N+]3C(=C5)C(C)=C1CCC(=O)[O-]; MetaCyc Cytochromes-B561-Red; reaction: H2O + CO + 2 Cytochromes-B561-Ox <=> CO2 + 3 H+ + 2 Cytochromes-B561-Red (rxn17204)
Cytosine-34-tRNA-Precursors (cpd26797): formula C9H11N3O11P2R2, charge -2; SMILES *OP(=O)([O-])OC[C@H]1O[C@@H](n2ccc(N)nc2=O)[C@H](O)[C@@H]1OP(=O)([O-])O*; synonyms a cytosine34 in tRNA precursor; MetaCyc Cytosine-34-tRNA-Precursors; reaction: S-Adenosyl-L-methionine + Cytosine-34-tRNA-Precursors <=> S-Adenosyl-homocysteine + H+ + 5-METHYLCYTOSINE-34-TRNA-PRECURSORS (rxn22194)
Cytosine-38-in-tRNAs (cpd26798): formula C9H11N3O11P2R2, charge -2; SMILES *OP(=O)([O-])OC[C@H]1O[C@@H](n2ccc(N)nc2=O)[C@H](O)[C@@H]1OP(=O)([O-])O*; synonyms a cytosine38 in tRNA; MetaCyc Cytosine-38-in-tRNAs; reaction: S-Adenosyl-L-methionine + Cytosine-38-in-tRNAs <=> S-Adenosyl-homocysteine + H+ + 5-Methylcytosine-38-in-tRNAs (rxn22195)
Cytosine-40-tRNA-Precursors (cpd26799): formula C9H11N3O11P2R2, charge -2; SMILES *OP(=O)([O-])OC[C@H]1O[C@@H](n2ccc(N)nc2=O)[C@H](O)[C@@H]1OP(=O)([O-])O*; synonyms a cytosine40 in tRNA precursor; MetaCyc Cytosine-40-tRNA-Precursors; reaction: S-Adenosyl-L-methionine + Cytosine-40-tRNA-Precursors <=> S-Adenosyl-homocysteine + H+ + 5-Methylcytosine-40-tRNA-Precursors (rxn22196)
Cytosine-48-tRNAs (cpd26800): formula C9H11N3O11P2R2, charge -2; SMILES *OP(=O)([O-])OC[C@H]1O[C@@H](n2ccc(N)nc2=O)[C@H](O)[C@@H]1OP(=O)([O-])O*; synonyms a cytosine48 in tRNA; MetaCyc Cytosine-48-tRNAs; reaction: S-Adenosyl-L-methionine + Cytosine-48-tRNAs <=> S-Adenosyl-homocysteine + H+ + 5-Methylcytosine-48-tRNAs (rxn22197)
Cytosine-49-tRNAs (cpd26801): formula C9H11N3O11P2R2, charge -2; SMILES *OP(=O)([O-])OC[C@H]1O[C@@H](n2ccc(N)nc2=O)[C@H](O)[C@@H]1OP(=O)([O-])O*; synonyms a cytosine49 in tRNA; MetaCyc Cytosine-49-tRNAs; reaction: S-Adenosyl-L-methionine + Cytosine-49-tRNAs <=> S-Adenosyl-homocysteine + H+ + 5-Methylcytosine-49-tRNAs (rxn22198)
D-4-hydroxyphenylglycine (cpd26803): formula C8H9NO3, charge 0, mass 167.0; SMILES [NH3+][C@@H](C(=O)[O-])c1ccc(O)cc1; InChIKey LJCWONGJFPCTTL-SSDOTTSWSA-N; synonyms (R)-4-hydroxyphenylglycine; D-(4-hydroxyphenyl)glycine; MetaCyc D-4-HYDROXYPHENYLGLYCINE; reaction: 2-Oxoglutarate + D-4-hydroxyphenylglycine <=> L-Glutamate + 4-Hydroxybenzoylformate (rxn17659)